Spironolactone
Cricetulus griseus, Comparative Toxicogenomics Database, MeSH D013148

Effects on cell and tissue processes:
- Spironolactone affects cellular response to UV-B, in CHO Cells (PMID 33562002)
- [Spironolactone affects cellular response to UV-B] which results in decreased DNA modification, in CHO Cells (PMID 33562002)
- [Spironolactone affects cellular response to UV-B] which results in decreased nucleotide-excision repair, in CHO Cells (PMID 33562002)
- [[Spironolactone affects cellular response to UV-B] which results in decreased nucleotide-excision repair] which results in increased abundance of Pyrimidine Dimers, in CHO Cells (PMID 33562002)
- [Spironolactone affects cellular response to UV-B] which results in increased positive regulation of apoptotic process, in CHO Cells (PMID 33562002)
